Pathway: sphingolipid biosynthesis
Organism: Homo sapiens (Human)

Class: Membrane lipid metabolism

Member: Sphingolipid delta(4)-desaturase/C4-monooxygenase DES2, gene DEGS2, UniProt Q6QHC5, EC 1.14.18.5, 1.14.19.17
  a dihydroceramide + 2 Fe(II)-[cytochrome b5] + O2 + 2 H(+) = a phytoceramide + 2 Fe(III)-[cytochrome b5] + H2O [RHEA:55808] PMID:15063729
  an N-acylsphinganine + 2 Fe(II)-[cytochrome b5] + O2 + 2 H(+) = an N-acylsphing-4-enine + 2 Fe(III)-[cytochrome b5] + 2 H2O [RHEA:46544] PMID:15063729
  N-octanoylsphinganine + 2 Fe(II)-[cytochrome b5] + O2 + 2 H(+) => N-octanoyl-4-hydroxysphinganine + 2 Fe(III)-[cytochrome b5] + H2O [RHEA:43116] PMID:15063729
  an N-acylsphinganine + 2 Fe(II)-[cytochrome b5] + O2 + 2 H(+) => an N-acyl-(4R)-4-hydroxysphinganine + 2 Fe(III)-[cytochrome b5] + H2O [RHEA:46364] PMID:15063729
  Location: Endoplasmic reticulum membrane; Multi-pass membrane protein
  Function: Bifunctional enzyme which acts both as a sphingolipid delta(4)-desaturase and a sphingolipid C4-monooxygenase.
